Reaction: UDP + an anthocyanidin 3-O-beta-D-glucoside = UDP-alpha-D-glucose + H(+) + an anthocyanidin
Mass and charge balanced.
Compounds:
- UDP (MNXM1102128; chebi:58223), C9H11N2O12P2, charge -3, SMILES O=C1C=CN([C@@H]2O[C@H](COP(=O)([O-])OP(=O)([O-])[O-])[C@@H](O)[C@H]2O)C(=O)N1
- an anthocyanidin 3-O-beta-D-glucoside (MNXM738235; chebi:16307), C21H19O10*2, charge 1, SMILES [*]C1=CC(C2=[O+]C3=C(C=C2O[C@@H]2O[C@H](CO)[C@@H](O)[C@H](O)[C@H]2O)C(O)=CC(O)=C3)=CC([*])=C1O
- UDP-alpha-D-glucose (MNXM1364019; chebi:58885), C15H22N2O17P2, charge -2, SMILES O=C1C=CN([C@@H]2O[C@H](COP(=O)([O-])OP(=O)([O-])O[C@H]3O[C@H](CO)[C@@H](O)[C@H](O)[C@H]3O)[C@@H](O)[C@H]2O)C(=O)N1
- H(+) (MNXM1; mnx:PROTON), H, charge 1, SMILES [H+]
- an anthocyanidin (MNXM733640; chebi:143576), C15H7O5*2, charge -1, SMILES [*]C1=CC(C2=[O+]C3=C(C=C2[O-])C([O-])=CC(O)=C3)=CC([*])=C1O

The same reaction in each source database:
- KEGG: UDP-glucose + Anthocyanidin <=> UDP + Anthocyanidin 3-O-beta-D-glucoside
- Rhea: an anthocyanidin + UDP-alpha-D-glucose + H(+) = an anthocyanidin 3-O-beta-D-glucoside + UDP

Names: UDPglucose:anthocyanidin 3-O-beta-D-glucosyltransferase; anthocyanidin 3-O-glucosyltransferase
EC numbers: 2.4.1.115 (anthocyanidin 3-O-glucosyltransferase)
Source identifiers: KEGG R03797, Rhea 20093
MetaNetX MNXR152359
